Possible Homo sapiens genes, matched automatically to the figure's text: ASS1

Caption: Levels of the isoprenoids ubiquinone, dolichol, dolichyl-phosphate (dolichyl-P) farnesyl- (FPP) and geranylgeranylpyrophosphate (GGPP) were reported to be modified in AD brain. It is known for many years that the long-chain isoprenoid dolichol is decreased in post-mortem AD brain tissue, while dolichyl-P and ubiquinone are elevated. Recent data showed that FPP and GGPP levels were significantly higher in brain tissue of AD patients, while cholesterol levels were unchanged. These data indicate distinct alterations of isoprenoid metabolism within the mevalonate/isoprenoid/cholesterol pathway. FPP and GGPP play a fundamental role in prenylation of small GTPases, which function as molecular switches in various signaling pathways. In AD pathology, small GTPases have been connected with oxidative stress, the generation of Aβ and synaptic dysfunction (for details, please refer to the text).
Paper: Isoprenoids, Small GTPases and Alzheimer’s Disease. Gero P. Hooff, et al. Biochim Biophys Acta. 2010 Aug;1801(8):896-905. PMC2886181, F3
Pathway figure: Isoprenoids, Small GTPases and Alzheimer’s Disease
